Fananserin (USAN/INN)
KEGG drug D02656

Properties
  Formula: C23H24FN3O2S
  Exact mass: 425.1573
  Mol weight: 425.52

Efficacy
  Antipsychotic

Targets
  HTR2A
  DRD4

Pathways of the targets
  Neuroactive ligand-receptor interaction (hsa04080)
  Serotonergic synapse (hsa04726)
  Dopaminergic synapse (hsa04728)

Interactions
  Drug interaction

Class
  Neuropsychiatric agent
  DG01478  Dopamine antagonist
  DG01476  Dopamine D4-receptor antagonist

Classification
  Drug groups > Neuropsychiatric agent > DG01478  Dopamine antagonist > DG01476  Dopamine D4-receptor antagonist
  Target-based classification of drugs > G Protein-coupled receptors > Rhodopsin family > Dopamine > DRD4
  Target-based classification of drugs > G Protein-coupled receptors > Rhodopsin family > Serotonin > HTR2A

Cross-references
  CAS: 127625-29-0
  PubChem: 47205811
  NIKKAJI: J380.289B
